Proline catabolism

Organism: Homo sapiens
Source: Reactome R-HSA-70688; GO: L-proline catabolic process (GO:0006562)

Proline is catabolized in two steps to yield L-glutamate gamma-semialdehyde, which can react further with glutamate to yield ornithine and alpha-ketoglutarate (annotated as a reaction of amino acid synthesis and interconversion) or with NAD+ to yield glutamate and NADH + H+ (Phang et al. 2001).

Parent pathway: Amino acid and derivative metabolism

Steps in order:

Step 1. PRODH2 oxidises HPRO to 1PYR-3OH-5COOH
Inputs: HPRO [mitochondrial matrix] + FAD [mitochondrial inner membrane]
Outputs: FADH2 [mitochondrial inner membrane] + H2O [mitochondrial matrix] + 1PYR-3OH-5COOH [mitochondrial matrix]
Enzyme or catalyst: PRODH2 [mitochondrial inner membrane], proline dehydrogenase activity (EC 1.5.5.2)
HPRO (4-hydroxy-L-proline) is oxidized to 1PYR-3OH-5COOH (L-1-pyrroline-3-hydroxy-5-carboxylate), coupled to the reduction of FAD to FADH2. Hydroxyproline dehydrogenase (PRODH2) located at the inner mitochondrial membrane mediates this reaction. Whereas PRODH prefers L-Pro as substrate, PRODH2 has a clear preference for HPRO (Summitt et al. 2015).
Where:
  HPRO = trans-4-hydroxy-L-proline zwitterion
  1PYR-3OH-5COOH = (3R,5S)-1-pyrroline-3-hydroxy-5-carboxylate
References, PMID: 25697095
Next: step 4, step 2

Step 2. ALDH4A1 oxidizes 1PYR-3OH-5COOH
Inputs: NAD + 2 H2O + 1PYR-3OH-5COOH
Outputs: NADH + 4OH-L-Glu + H+
Takes place in: mitochondrial matrix
Enzyme or catalyst: ALDH4A1 dimer, L-glutamate gamma-semialdehyde dehydrogenase (NAD+) activity (EC 1.2.1.88)
Mitochondrial ALDH4A1 catalyzes the reaction of 1PYR-3OH-5COOH (3R,5S)-1-pyrroline-3-hydroxy-5-carboxylate) and NAD+ to form 4-OH-L-Glu (erythro-4-hydroxy-L-glutamate) and NADH + H+. The reaction was first described by Adams & Goldstone (1960). Later studies by Valle et al. (1979) of hyperprolinemia patients identified ALDH4A1 as the catalyst of the reaction.
Where:
  4OH-L-Glu = erythro-4-hydroxy-L-glutamate(1-)
  ALDH4A1 dimer = complex of 2 ALDH4A1
References, PMID: 500817, 13681370

Step 3. PRODH oxidises L-Pro to 1PYR-5COOH
Inputs: L-Pro [mitochondrial matrix] + FAD [mitochondrial inner membrane]
Outputs: FADH2 [mitochondrial inner membrane] + 1PYR-5COOH [mitochondrial matrix] + 2 H+ [mitochondrial matrix]
Enzyme or catalyst: PRODH [mitochondrial inner membrane], oxidoreductase activity, acting on the CH-NH group of donors, quinone or similar compound as acceptor (EC 1.5.5)
The dehydrogenation (oxidation) of proline to L-1-pyrroline-5-carboxylate coupled to the conversion of FAD to FADH2 is the first step in proline breakdown (Bender et al. 2005). Proline dehydrogenase (PRODH), the enzyme that catalyzes this reaction, is found in liver, kidney, and brain cells, where it is tightly bound to the inner mitochondrial membrane.
Where:
  L-Pro = L-proline zwitterion
  1PYR-5COOH = (S)-1-pyrroline-5-carboxylate
References, PMID: 15662599
Next: step 4

Step 4. 1PYR-5COOH spontaneously hydrolyses to L-GluSS
Inputs: H2O + 1PYR-5COOH
Outputs: L-Glu5S
Takes place in: mitochondrial matrix
The interconversion of (S)-1-pyrroline-5-carboxylate (1PYR-5COOH) glutamate 5-semialdehyde (L-GluSS) is a spontaneous reaction (Scriver et al. 2001).
Where:
  L-Glu5S = L-glutamic 5-semialdehyde zwitterion
Next: step 5
Leads on, in another pathway, to: L-glutamate + L-glutamate 5-semialdehyde => 2-oxoglutarate + L-ornithine (in Glutamate and glutamine metabolism)

Step 5. ALDH4A1 oxidises L-GluSS to Glu
Inputs: L-Glu5S + NAD + H2O
Outputs: NADH + L-Glu + 2 H+
Takes place in: mitochondrial matrix
Enzyme or catalyst: ALDH4A1 dimer, L-glutamate gamma-semialdehyde dehydrogenase (NAD+) activity (EC 1.2.1.88)
Mitochondrial delta-1-pyrroline-5-carboxylate dehydrogenase (ALDH4A1) catalyzes the reaction of L-glutamate gamma-semialdehyde and NAD+ to form glutamate and NADH + H+ (Hu et al. 1996). The enzyme is a dimer (Forte-McRobbie and Pietruszko 1986). ALDH4A1 mutations cause type II hyperprolinemia in vivo (Geraghty et al. 1998).
Where:
  L-Glu = L-glutamate(1-)
References, PMID: 9700195, 3944130, 8621661

Genes (3): ALDH4A1, PRODH, PRODH2